# bone morphogenetic protein 3 (BMP3)
Organism: Homo sapiens

Receptors in cell-cell communication lists:
BMPR 1A/1B/2: listed by Kirouac 2010